MNXR194662: reaction in the MetaNetX namespace

Reaction: 2 reduced [NADPH--hemoprotein reductase] + 2 O2 + miltiradiene = 2 oxidized [NADPH--hemoprotein reductase] + miltiradien-20-al + 3 H2O
Not balanced or not checked.
Compounds:
- reduced [NADPH--hemoprotein reductase] (MNXM1090405; rheaG:11964)
- O2 (MNXM735438; chebi:15379), O2, charge 0, SMILES O=O
- miltiradiene (MNXM97168; chebi:65037), C20H32, charge 0, SMILES CC(C)C1=CCC2=C(CC[C@H]3C(C)(C)CCC[C@]23C)C1
- oxidized [NADPH--hemoprotein reductase] (MNXM1090406; rheaG:11965)
- miltiradien-20-al (MNXM1128744; chebi:167488), C20H30O, charge 0, SMILES CC(C)C1=CCC2=C(CC[C@H]3C(C)(C)CCC[C@]23C=O)C1
- H2O (WATER; mnx:WATER), H2O, charge 0, SMILES [H]O[H]

The same reaction in each source database:
- Rhea 66800: miltiradiene + 2 reduced [NADPH--hemoprotein reductase] + 2 O2 = miltiradien-20-al + 2 oxidized [NADPH--hemoprotein reductase] + 3 H2O + 2 H(+)
